Relations of Homo sapiens KAT5 in Comparative Toxicogenomics Database, through Pathway Commons
Gene-to-gene relations here were derived automatically, often by joining two papers through a shared chemical. They need not mean that one gene acts on the other.

KAT5 changes the state of MAPK1; MAPK3; PTK2; SRSF2; TP53 [PMID 9733514, 9733515, 9843217, 9925639, 10435622, 11546806 and 6 more].
KAT5 controls expression of MT2A; PTEN; SRSF2 [PMID 21555914].
KAT5 has its expression controlled by PPARA [PMID 19710929].
KAT5 has its state changed by ADIPOQ [PMID 19081562, 29389661, 32088792]; AKR1C3 [PMID 19010312, 20036328, 29389661, 32088792]; BMP15 [PMID 22366471, 29389661, 32088792]; BMP2 [PMID 23313114, 29389661, 32088792]; CGA [PMID 19501113, 20378682, 22451503, 29389661, 32088792]; CGB3 [PMID 8263139, 18191855, 19368227, 20130263, 22429990, 22461451 and 3 more]; CGB5 [PMID 8263139, 18191855, 19368227, 20130263, 22429990, 22461451 and 3 more]; CGB8 [PMID 8263139, 18191855, 19368227, 20130263, 22429990, 22461451 and 3 more]; COMT [PMID 15288375, 29389661, 32088792]; CYP19A1 [PMID 9435150, 16024248, 16030167, 16054388, 16569475, 21259292 and 5 more]; CYP1A1 [PMID 29389661, 31374317, 32088792]; CYP2C19 [PMID 9714305, 29389661, 32088792]; ESR1 [PMID 16061840, 29389661, 32088792]; ESRRA [PMID 20351196, 29389661, 32088792]; FGF8 [PMID 29389661, 32088792]; FGF9 [PMID 22798350, 29389661, 32088792]; FSHB [PMID 8263139, 17028438, 18535249, 19081562, 19501113, 22067323 and 13 more]; GDF9 [PMID 22366471, 29389661, 32088792]; HSD17B1 [PMID 16054388, 18855374, 29389661, 32088792]; HSD17B12 [PMID 16166196, 17280614, 17641292, 29389661, 32088792]; HSD17B2 [PMID 16054388, 29389661, 32088792]; HSD17B4 [PMID 16054388, 29389661, 32088792]; HSD17B7 [PMID 16054388, 29389661, 32088792]; IGF1 [PMID 17656051, 19081562, 21239528, 21315524, 22798350, 23152920 and 3 more]; IGF2 [PMID 24055520, 29389661, 32088792].
KAT5 has its state changed by LHB [PMID 8263139, 19394185, 23433069, 29389661, 32088792]; NAMPT [PMID 23315983, 29389661, 32088792]; PRL [PMID 2943108, 12650681, 29389661, 32088792]; SULT1E1 [PMID 29389661, 32088792]; TGFB1 [PMID 18635743, 29389661, 32088792]; TNF [PMID 16030167, 29389661, 32088792].
KAT5 is affected by (-)-epigallocatechin 3-gallate [PMID 22079256]; 17beta-estradiol [PMID 23857583, 29389661, 32088792]; 2,3-bis(4-hydroxyphenyl)propionitrile [PMID 23857583]; 2-palmitoylglycerol [PMID 37199045]; 4,4'-sulfonyldiphenol [PMID 29389661]; 5-aza-2'-deoxycytidine [PMID 17908484]; Arsenic Trioxide [PMID 19763917]; FR900359 [PMID 37730182]; N(alpha)-methyl-L-tryptophan [PMID 31054353]; N-benzyloxycarbonyl-L-leucyl-L-leucyl-L-leucinal [PMID 21157427, 28837777]; Resveratrol [PMID 25533949]; Selenium [PMID 19244175]; Vitamin E [PMID 19244175]; acrolein [PMID 32699268]; all-trans-retinoic acid [PMID 15498508]; alpha-pinene [PMID 32699268]; aristolochic acid A [PMID 33212167]; benzo[a]pyrene [PMID 27901495]; bisphenol A [PMID 23857583, 28196854, 28751236, 36572933]; butyric acid [PMID 21555914]; cisplatin [PMID 21157427]; coumarin [PMID 35688186]; crocidolite asbestos [PMID 17331233]; cyclosporin A [PMID 25562108]; cylindrospermopsin [PMID 24921660].
KAT5 is affected by daidzein [PMID 23857583]; equol [PMID 23857583]; genistein [PMID 23857583]; ozone [PMID 32699268]; pentamidine [PMID 20144237]; pirinixic acid [PMID 19710929]; potassium chromate [PMID 22079256]; quercitrin [PMID 25193878]; sarin [PMID 19522546]; sodium arsenite [PMID 28589171, 28837777]; sunitinib [PMID 31533062]; tamibarotene [PMID 15498508]; trichostatin A [PMID 24935251, 28542535]; valproic acid [PMID 21427059, 22083351, 24935251, 29154799]; volatile organic compound [PMID 32699268]; vorinostat [PMID 22083351]; zinc dichloride [PMID 28837777].
KAT5 is in a complex with AR; ESR1; SRSF2.